Curated chemical-gene interactions, Comparative Toxicogenomics Database
Organism: Mus musculus

The compound results in increased expression of mRNA:
- Il12b (PMID 15894107)

The compound results in decreased expression of mRNA:
- Mif (PMID 26752192)

The compound results in decreased degradation of protein:
- Nfkbib (PMID 15894107)

Interactions in context:
- the compound inhibits the reaction [Lipopolysaccharides results in increased expression of IL12B mRNA] (PMID 15894107)
- the compound results in decreased activity of [NFKB1 protein binds to RELA protein] (PMID 15894107)

Compound: tobacco tar (MeSH C024746)
